Ortholog: lipoteichoic acid galactosyltransferase
KEGG ortholog K25620
Symbol: gtlB

Reactions catalysed:
  n Und-P-Gal + Polyglycerolphosphate lipoteichoic acid <=> n di-trans,poly-cis-Undecaprenyl phosphate + G13192 (R12815)

Pathways:
  Teichoic acid biosynthesis (map00552)

Functional classification:
  KEGG Orthology (KO) > Brite Hierarchies > Protein families: metabolism > Glycosyltransferases
  Glycosyltransferases > Polysaccharide > Bacterial polysaccharide (excluding LPS)

References:
  Rismondo J et al. Discovery of genes required for lipoteichoic acid glycosylation predicts two distinct mechanisms for wall teichoic acid glycosylation. J Biol Chem 293:3293-3306 (2018) doi:10.1074/jbc.RA117.001614
